LINC01610 (Homo sapiens): relations recorded in Comparative Toxicogenomics Database

LINC01610 is affected by Lactic Acid [PMID 30851411].